CPD-18232 (cpd36321) in ModelSEED biochemistry

formula C73H120N3O15P, charge -2; SMILES CC(=O)N[C@H]1[C@H](O[C@H]2[C@H](O)[C@@H](CO)O[C@H](OP(=O)([O-])OCCC(C)CC/C=C(/C)CC/C=C(/C)CC/C=C(/C)CC/C=C(/C)CC/C=C(/C)CC/C=C(/C)CC/C=C(/C)CC/C=C(\C)CC/C=C(\C)CCCC(C)C)[C@@H]2NC(C)=O)O[C@H](C(=O)[O-])[C@@H](O)[C@@H]1NC(C)=O; InChIKey KJSBFOQQOUNHAJ-QIHRWRMLSA-L

Synonyms: an archaeal dolichyl 3-O-(2,3-diacetamido-2,3-dideoxy-beta-D-glucuronsyl)-N-acetyl-alpha-D-glucosaminyl phosphate

MetaCyc CPD-18232

Formed in:
- UDP-2,3-diacetamido-2,3-dideoxy-alpha-D-glucuronate + CPD-18231 <=> UDP + H+ + CPD-18232 (rxn45993)
- UDP-2,3-diacetamido-2,3-dideoxy-alpha-D-glucuronate + N-acetyl-alpha-D-glucosaminyl-(C55 omega-saturated dolichyl phosphate) <=> UDP + H+ + CPD-18232 (rxn58865)